Multi-organ metabolic model of tomato predicts plant responses to nutritional and genetic perturbations
A multi-organ metabolic model of tomato predicts plant responses to nutritional and genetic perturbations. Léo Gerlin, et al. Plant Physiol. 2022 Mar;188(3):1709-1723. PMC8896645, F3

Core C metabolic fluxes of a tomato plant at the vegetative growth stage predicted by VYTOP, with xylem fluxes constrained from experimental data. Each pathway flux was estimated based on a reaction flux value representative of the pathway (listed in ). OAA, oxaloacetate; GAP, glyceraldehyde 3-phosphate; G6P, glucose-6-phosphate; Ru5P, ribulose-5-phosphate. Other abbreviations follow standard abbreviations for amino acids.
